Metabolic pathways (part 19 of 19)
Source: KEGG, through Pathway Commons. Organism: Homo sapiens.
These relations were computed from reaction records, so a cited paper may support only one of the underlying steps.

Network:
Each of MSGG, (3S)-citryl-CoA, alpha-N-acetylneuraminyl-(2->3)-beta-D-galactosyl-(1->3)-N-acetyl-alpha-D-galactosaminyl group reacts with cytidine 5'-monophosphate.
GA2 reacts with UDP, UDP-alpha-D-galactose.
N-Acetyl-D-galactosamine reacts with alpha-N-acetylneuraminyl-(2->3)-beta-D-galactosyl-(1->4)-beta-D-glucosyl-(1<->1')-ceramide.
2-Deoxy-D-ribose 1-phosphate reacts with guanine.
Each of L-Pipecolate, (9S,13S)-1a,1b-dinor-10,11-dihydro-12-oxo-15-phytoenoyl-CoA, isovaleryl-CoA, lauroyl-CoA, myristoyl-CoA, octanoyl-CoA reacts with FAD.
Urocanate reacts with ammonia.
Each of G00015, N(4)-\{beta-D-GlcNAc-(1->2)-alpha-D-Man-(1->3)-[beta-D-GlcNAc-(1->2)-alpha-D-Man-(1->6)]-beta-D-Man-(1->4)-beta-D-GlcNAcl-(1->4)-beta-D-GlcNAc\}-Asn residue reacts with GDP-L-fucose, UDP, UDP-N-acetyl-alpha-D-glucosamine.
Each of (S)-1-Pyrroline-5-carboxylic acid, orotic acid reacts with hydroquinone.
Each of C05946, D-4-hydroxy-2-oxoglutarate(2-) reacts with D-aspartic acid, L-glutamic acid.
D-Galactose reacts with Ceramide, D-glucosyl-N-acylsphingosine, beta-D-GalNAc-(1->4)-[alpha-Neu5Ac-(2->3)]-beta-D-Gal-(1->4)-beta-D-Glc-(1<->1')-Cer.
Glucose reacts with 13,14-dihydro-15-oxo-prostaglandin E2, Ceramide, N-\{alpha-Glc-(1->3)-alpha-Glc-(1->3)-alpha-Man-(1->2)-alpha-Man-(1->2)-alpha-Man-(1->3)-[alpha-Man-(1->2)-alpha-Man-(1->3)-[alpha-Man-(1->2)-alpha-Man-(1->6)]-alpha-Man-(1->6)]-beta-Man-(1->4)-beta-GlcNAc-(1->4)-beta-GlcNAc\}-L-Asn residue, N-\{alpha-Glc-(1->3)-alpha-Man-(1->2)-alpha-Man-(1->2)-alpha-Man-(1->3)-[alpha-Man-(1->2)-alpha-Man-(1->3)-[alpha-Man-(1->2)-alpha-Man-(1->6)]-alpha-Man-(1->6)]-beta-Man-(1->4)-beta-GlcNAc-(1->4)-beta-GlcNAc\}-L-Asn residue, alpha-D-glucose, amylose, dolichyl phosphate.
D-Glucuronic acid reacts with alcohol.
Mannose reacts with N(4)-\{alpha-D-Manp-(1->2)-alpha-D-Manp-(1->2)-alpha-D-Manp-(1->3)-[alpha-D-Manp-(1->3)-[alpha-D-Manp-(1->2)-alpha-D-Manp-(1->6)]-alpha-D-Manp-(1->6)]-beta-D-Manp-(1->4)-beta-D-GlcpNAc-(1->4)-beta-D-GlcpNAc\}-Asn residue, N(4)-\{beta-D-GlcNAc-(1->2)-alpha-D-Man-(1->3)-[alpha-D-Man-(1->6)]-beta-D-Man-(1->4)-beta-D-GlcNAc-(1->4)-beta-D-GlcNAc\}-Asn residue, N-\{alpha-Man-(1->3)-[alpha-Man-(1->3)-[alpha-Man-(1->6)]-alpha-Man-(1->6)]-beta-Man-(1->4)-beta-GlcNAc-(1->4)-beta-GlcNac\}-L-Asn residue.
D-Ribose reacts with adenine.
Lecithin reacts with Ceramide, L-serine.
UDPglucose reacts with Ceramide, dolichyl phosphate.
Ceramide reacts with CDP-choline, acceptor.
Polyprenyl diphosphate reacts with 4-hydroxybenzoic acid, Solanesyl diphosphate.
Solanesyl diphosphate reacts with 4-hydroxybenzoic acid.
Each of GM1b, alpha-N-acetylneuraminyl-(2->3)-beta-D-galactosyl-(1->4)-beta-D-glucosyl-(1<->1')-ceramide reacts with CMP-N-acetyl-beta-neuraminic acid, cytidine 5'-monophosphate.
L-erythro-4-Hydroxy-glutamic acid reacts with 2-oxoglutaric acid, oxaloacetic acid.
Selenophosphate reacts with adenosine 5'-monophosphate, phosphoric acid.
Each of C05848, squalene, presqualene diphosphate, 3'-dephospho-CoA, tRNA containing 6-isopentenyladenosine, L-asparagine, IMP, guanosine 5'-monophosphate, CDP-diacylglycerol, deamido-NAD(+), chenodeoxycholoyl-CoA reacts with diphosphoric acid.
2-hexaprenyl-6-methoxyphenol reacts with 2-Polyprenyl-6-methoxyphenol.
maleylacetic acid reacts with hydrogen fluoride.
N,N'-diacetylchitobiosyldiphosphodolichol reacts with GDP-alpha-D-mannose, UDP.
apoprotein reacts with Lipoyl-[acp], lipoyl-AMP.
5-amino-1-(5-phospho-beta-D-ribosyl)imidazole reacts with ADP, carbon dioxide, phosphoric acid.
Each of N(4)-\{beta-D-GlcNAc-(1->2)-[beta-D-GlcNAc-(1->4)]-alpha-D-Man-(1->3)-[beta-D-GlcNAc-(1->2)-alpha-D-Man-(1->6)]-beta-D-Man-(1->4)-beta-D-GlcNAc-(1->4)-beta-D-GlcNAc\}-L-Asn residue, N(4)-\{beta-D-GlcNAc-(1->2)-[beta-D-GlcNAc-(1->4)]-alpha-D-Man-(1->3)-[beta-D-GlcNAc-(1->2)-[beta-D-GlcNAc-(1->6)]-alpha-D-Man-(1->6)]-beta-D-Man-(1->4)-beta-D-GlcNAc-(1->4)-beta-D-GlcNAc\}-L-Asn residue reacts with UDP, UDP-N-acetyl-alpha-D-glucosamine.
Each of beta-D-GlcpNAc-(1->3)-beta-D-Galp-(1->4)-beta-D-GlcpNAc-(1->3)-beta-D-Galp-(1->4)-beta-D-Glcp-(1<->1')-Cer, N-acetyl-beta-D-glucosaminyl-(1->3)-beta-D-galactosyl-(1->4)-beta-D-glucosylceramide(d18:1(4E)), beta-D-galactosyl-(1->4)-beta-D-glucosyl-(1<->1)-N-acylsphingosine, Gal-Xyl-Ser (linker glycan), beta-D-xylose, beta-D-GalNAc-(1->4)-[alpha-Neu5Ac-(2->8)-alpha-Neu5Ac-(2->3)]-beta-D-Gal-(1->4)-beta-D-Glc-(1<->1')-Cer, alpha-L-Fuc-(1->2)-beta-D-Gal-(1->4)-beta-D-GlcNAc-(1->3)-beta-D-Gal-(1->4)-beta-D-Glc-(1->1')-Cer, alpha-L-Fuc-(1->2)-beta-D-Gal-(1->3)-beta-D-GlcNAc-(1->3)-beta-D-Gal-(1->4)-beta-D-Glc-(1->1')-Cer, N(4)-\{N-acetyl-beta-D-glucosaminyl-(1->2)-alpha-D-mannosyl-(1->3)-[N-acetyl-beta-D-glucosaminyl-(1->2)-alpha-D-mannosyl-(1->6)]-beta-D-mannosyl-(1->4)-N-acetyl-beta-D-glucosaminyl-(1->4)-[alpha-L-fucosyl-(1->6)]-N-acetyl-beta-D-glucosaminyl\}-L-asparagine, beta-D-GalNAc-(1->4)-[alpha-Neu5Ac-(2->3)]-beta-D-Gal-(1->4)-beta-D-Glc-(1<->1')-Cer, beta-GalNAc-(1->4)-[alpha-Neu5Ac-(2->8)-alpha-Neu5Ac-(2->8)-alpha-Neu5Ac-(2->3)]-beta-Gal-(1->4)-beta-Glc-(1->1')-Cer reacts with UDP-alpha-D-galactose.
acceptor reacts with (25S)-3alpha,7alpha,12alpha-Trihydroxy-5beta-cholestan-26-oyl-CoA, (25S)-3alpha,7alpha-Dihydroxy-5beta-cholestanoyl-CoA, 5beta-pregnane-3,20-dione, L-alanine, isobutyryl-CoA, selane, succinic acid.
acetaldehyde reacts with Reduced cytochrome cL, ferrocytochrome c.
coenzyme A reacts with (S)-methylmalonaldehydic acid, 1-(alk-1-enyl)-2-acyl-sn-glycero-3-phosphoethanolamine, 1-acyl-sn-glycerol 3-phosphate, 2-acyl-1-alkyl-sn-glycero-3-phosphocholine, 2-oxoglutaric acid, 3-dehydrosphinganine, 3-hydroxypropionic acid, 3-oxodecanoyl-CoA, 3-oxohexanoyl-CoA, 3-oxolauroyl-CoA, 3-oxooctanoyl-CoA, 3alpha,7alpha,12alpha-trihydroxy-24-oxo-5beta-cholestan-26-oyl-CoA, 3alpha,7alpha,12alpha-trihydroxy-5beta-cholestan-26-oic acid, 5-aminolevulinic acid, 6-(alpha-D-glucosaminyl)-O-acyl-1-phosphatidyl-1D-myo-inositol, ADP, ITP, N-acetylputrescine, N-acetylserotonin, N-acylphytosphingosine, [Dihydrolipoyllysine-residue succinyltransferase] S-succinyldihydrolipoyllysine, acetic acid, butyric acid, carbon dioxide, chenodeoxycholic acid, cocaine, glycocholic acid, hexadecanoic acid, oxidized ferredoxin, oxirane, pyruvic acid, succinic acid, taurocholic acid.
acetyl-CoA reacts with 1-alkyl-sn-glycero-3-phosphocholine, ADP, L-glutamic acid, butyric acid, butyryl-CoA, carbon dioxide, decanoyl-CoA, formic acid, hexanoyl-CoA, hydrogencarbonate, leucomycin, octanoyl-CoA, phosphoric acid, putrescine, reduced ferredoxin, serotonin.
choline reacts with phosphatidic acid, phosphoric acid.
acetic acid reacts with 1-alkyl-sn-glycero-3-phosphocholine, 6-(alpha-D-glucosaminyl)-1-phosphatidyl-1D-myo-inositol, L-ornithine, butyryl-CoA, hydroquinone, putrescine.
succinyl-CoA reacts with ADP, Enzyme N6-(dihydrolipoyl)lysine, IDP, carbon dioxide, glycine, phosphoric acid, reduced ferredoxin.
(-)-ureidoglycolic acid reacts with urea.
ATP reacts with GDP.
glycine reacts with 2-oxoglutaric acid, 3-hydroxypyruvic acid, 5-phospho-beta-D-ribosylamine, L-arginine, L-gamma-glutamyl-L-cysteine, choloyl-CoA, ferricytochrome c, formaldehyde, hydrogen peroxide, pyruvic acid; L-cysteine [PMID 911815, 1874447, 1998498, 2176490, 2785919, 3170595 and 23 more].
protoporphyrin reacts with hydrogen peroxide, iron(2+).
protoporphyrinogen reacts with 5'-deoxyadenosine, L-methionine, carbon dioxide.
Each of 3-methylbut-2-enoyl-CoA, propionyl-CoA reacts with hydrogencarbonate.
Each of benzoyl-CoA, benzoic acid reacts with ecgonine methyl ester.
butyryl-CoA reacts with FAD, adenosine 5'-monophosphate, diphosphoric acid.
choloyl-CoA reacts with propionyl-CoA, taurine.
palmitoyl-CoA reacts with 6-(alpha-D-glucosaminyl)-1-phosphatidyl-1D-myo-inositol, FAD, L-serine, adenosine 5'-monophosphate, diphosphoric acid.
malonyl-CoA reacts with ADP, phosphoric acid.
Each of D-alanine, dihydrolipoylprotein, dUMP reacts with (6R)-5,10-methylenetetrahydrofolic acid.
Each of L-leucine, O-phospho-L-serine, L-tryptophan, L-kynurenine, L-proline, L-lysine reacts with 2-oxoglutaric acid.
S-adenosylmethioninamine reacts with carbon dioxide, putrescine.
10-formyltetrahydrofolic acid reacts with ADP, AICA ribonucleotide, N(1)-(5-phospho-D-ribosyl)glycinamide, phosphoric acid.
(6R)-5,10-methenyltetrahydrofolic acid reacts with ADP, ammonia, phosphoric acid.
5-methyltetrahydrofolic acid reacts with L-homocysteine [PMID 8968736, 9013615]; oxidized ferredoxin.
5'-xanthylic acid reacts with L-glutamine, ammonia, diphosphoric acid.
Each of (N(omega)-L-arginino)succinic acid, N-[(R)-4-phosphopantothenoyl]-L-cysteine reacts with adenosine 5'-monophosphate, diphosphoric acid.
UTP reacts with L-glutamine, ammonia, cytidine, uridine.
sedoheptulose 7-phosphate reacts with D-glyceraldehyde 3-phosphate.
4-guanidinobutanoic acid reacts with L-ornithine.
L-ornithine reacts with 2-oxoglutaric acid, carbamoyl phosphate, guanidinoacetic acid, urea.
succinic acid reacts with 1,4-benzoquinone, FAD, ITP, carbon dioxide, orotic acid.
dolichyl diphosphate reacts with (2,3,3-trimethyl-5-oxocyclopent-3-enyl)acetyl-CoA.
nicotinic acid D-ribonucleotide reacts with ADP, carbon dioxide, diphosphoric acid, phosphoric acid.
3,5-diiodo-L-tyrosine reacts with 3-iodo-L-tyrosine, hydrogen peroxide [PMID 2997169, 3153466, 3475693].
1-(alk-1-enyl)-sn-glycero-3-phosphoethanolamine reacts with acyl-CoA, monocarboxylic acid anion.
Each of 3-hydroxyanthranilic acid, 4-hydroxyphenylpyruvic acid, selane reacts with L-alanine.
dolichyl D-mannosyl phosphate reacts with 6-(alpha-D-glucosaminyl)-O-acyl-1-phosphatidyl-1D-myo-inositol.
GDP-alpha-D-mannose reacts with alpha-D-Man-(1->3)-[alpha-D-Man-(1->6)]-beta-D-Man-(1->4)-beta-D-GlcNAc-(1->4)-2-alpha-D-GlcNAc(PP-Dol), alpha-D-mannosyl-beta-D-mannosyldiacetylchitobiosyldiphosphodolichol, beta-D-mannosyldiacetylchitobiosyldiphosphodolichol, diphosphoric acid, phosphoric acid, zinc protoporphyrin.
1-acylglycerone 3-phosphate reacts with long-chain fatty alcohol.
5-L-glutamyl amino acid reacts with leukotriene D4.
(R)-4'-phosphopantothenic acid reacts with ADP, CTP, L-cysteine.
Each of nicotinic acid, quinolinic acid reacts with 5-O-phosphono-alpha-D-ribofuranosyl diphosphate.
biotin reacts with L-lysine.
phosphatidyl-N-methylethanolamine reacts with S-adenosyl-L-homocysteine.
Each of L-histidine, leukotriene C4, L-cystathionine reacts with alpha-amino acid.
sn-glycerol 3-phosphate reacts with ADP, CDP-diacylglycerol, acyl-CoA.
ferricytochrome c reacts with (S)-lactic acid, ethanol.
ethanolamine reacts with phosphatidic acid.
L-glutamic acid reacts with 3-(indol-3-yl)pyruvic acid, 3-mercaptopyruvic acid, 4-(2-aminophenyl)-2,4-dioxobutanoic acid, 4-methyl-2-oxopentanoic acid, 4-methylthio-2-oxobutanoic acid, ADP, L-allysine, L-cysteine, L-cysteinylglycine, L-glutamic 5-semialdehyde, N(2)-acetyl-L-ornithine, adenosine 5'-monophosphate, ammonia, diphosphoric acid, formamide, glyoxylic acid, guanosine 5'-monophosphate, phosphoric acid, tRNA(Glu).
adenosine 5'-monophosphate reacts with (25R)-3alpha,7alpha,12alpha-trihydroxy-5beta-cholestan-26-oyl-CoA, (25R)-3alpha,7alpha-Dihydroxy-5beta-cholestanoyl-CoA, ADP, L-asparagine, Protein N6-(lipoyl)lysine, beta-D-fructofuranose 1,6-bisphosphate, diphosphoric acid, guanosine 5'-monophosphate, phosphoenolpyruvic acid, phosphoric acid, sulfuric acid; chenodeoxycholoyl-CoA [PMID 438652, 6173037, 10749848, 10884298, 15026425].
phosphatidylethanolamine reacts with 6-O-[alpha-D-mannosyl-(1->4)-alpha-D-glucosaminyl]-O-acyl-1-phosphatidyl-1D-myo-inositol, 6-O-\{alpha-D-mannosyl-(1->2)-alpha-D-mannosyl-(1->6)-2-O-[(2-aminoethyl)phosphoryl]-alpha-D-mannosyl-(1->4)-alpha-D-glucosaminyl\}-O-acyl-1-phosphatidyl-1D-myo-inositol, L-serine, carbon dioxide.
ITP reacts with cytidine, oxaloacetic acid, uridine.
prenyl diphosphate reacts with transfer RNA.
UDP-alpha-D-xylose reacts with Protein serine.
beta-D-fructofuranose 6-phosphate reacts with ADP, D-erythrose 4-phosphate, D-glyceraldehyde 3-phosphate.
dolichol reacts with CTP, phosphoric acid.
dihydroxyacetone phosphate reacts with ADP, D-erythrose 4-phosphate, D-glyceraldehyde, D-glyceraldehyde 3-phosphate.
ammonia reacts with (6R)-5,10-methylenetetrahydrofolic acid, 1-methylpyrrolinium, 2'-deoxyinosine, 2-oxoglutaric acid, 3-(indol-3-yl)pyruvic acid, 3-methyl-2-oxobutanoic acid, 4-acetamidobutanal, 4-methyl-2-oxopentanoic acid, 5-aminopentanal, L-aspartic acid, L-citrulline, beta-alanine, carbon dioxide, deamido-NAD(+), dihydrolipoylprotein, ferrocytochrome c, glyoxylic acid, hydrogen peroxide, inosine, keto-phenylpyruvic acid, preuroporphyrinogen, pyruvic acid.
dADP reacts with phosphoenolpyruvic acid, thioredoxin disulfide.
D-ornithine reacts with 2-oxo monocarboxylic acid.
urea reacts with gamma-aminobutyric acid, putrescine.
3-mercaptopyruvic acid reacts with glutamic acid.
dolichyl phosphate reacts with 6-O-[alpha-D-mannosyl-(1->4)-alpha-D-glucosaminyl]-O-acyl-1-phosphatidyl-1D-myo-inositol, CDP, UDP-N-acetyl-alpha-D-glucosamine.
guanine reacts with 5-O-phosphono-alpha-D-ribofuranosyl diphosphate, alpha-D-ribose 1-phosphate.
Each of ethanol, methanol reacts with Cytochrome cL.
FAD reacts with OPC4-CoA, OPC8-CoA, decanoyl-CoA, hexanoyl-CoA.
hydrogen peroxide reacts with (5-hydroxyindol-3-yl)acetic acid, 1,7-dimethyluric acid, 1-methylpyrrolinium, 3-(indol-3-yl)pyruvic acid, 4-acetamidobutanal, 5-aminopentanal, N-methyl-4-pyridone-3-carboxamide, N-methyl-6-pyridone-3-carboxamide, formaldehyde, glyoxylic acid; 7,9-dihydro-1H-purine-2,6,8(3H)-trione [PMID 1643670, 8343533, 10600166, 16087479, 16756494, 18600557]; methanol [PMID 10464338, 10777476, 14972011]; 3-iodo-L-tyrosine [PMID 2997169, 3153466, 3475693].
UDP-N-acetyl-alpha-D-glucosamine reacts with 1,10-phenanthroline, 1-phosphatidyl-1D-myo-inositol, N(4)-\{beta-D-GlcNAc-(1->2)-alpha-D-Man-(1->3)-[alpha-D-Man-(1->6)]-beta-D-Man-(1->4)-beta-D-GlcNAc-(1->4)-beta-D-GlcNAc\}-Asn residue, N-\{alpha-Man-(1->3)-[alpha-Man-(1->3)-[alpha-Man-(1->6)]-alpha-Man-(1->6)]-beta-Man-(1->4)-beta-GlcNAc-(1->4)-beta-GlcNac\}-L-Asn residue, N-acetyl-D-glucosaminyldiphosphodolichol, beta-D-Gal-(1->4)-beta-D-GlcNAc-(1->3)-beta-D-Gal-(1->4)-beta-D-GlcNAc-(1->3)-beta-D-Gal-(1->4)-beta-D-Glc-(1<->1')-Cer, beta-D-galactosyl-(1->4)-N-acetyl-beta-D-glucosaminyl-(1->3)-beta-D-galactosyl-(1->4)-beta-D-glucosylceramide, GlcA-GlcNAc-GlcA-Gal-Gal-Xyl-Ser (heparan chain).
dATP reacts with ADP, cytidine, pyruvic acid, uridine.
1-alkyl-2-acetyl-sn-glycerol reacts with CDP-choline.
Each of barbituric acid, 1-acylglycerophosphoinositol, beta-D-galactosyl-(1->4)-N-acetyl-beta-D-glucosaminyl-(1->3)-beta-D-galactosyl-(1->4)-beta-D-glucosylceramide reacts with GDP-L-fucose.
alpha-D-ribose 1-phosphate reacts with adenine, hypoxanthine, uracil.
dCTP reacts with cytidine, uridine.
D-xylulose 5-phosphate reacts with ADP, D-erythrose 4-phosphate.
Each of adenosine, 1-phosphatidyl-1D-myo-inositol, guanosine, glutathione, 2'-deoxyguanosine, 2'-deoxyadenosine, 1-phosphatidyl-1D-myo-inositol 3-phosphate, L-gamma-glutamyl-L-cysteine, 1-phosphatidyl-1D-myo-inositol 4-phosphate, inosine, 5'-adenylyl sulfate, IDP, 1D-myo-inositol 1,4-bisphosphate, xanthosine, 1D-myo-inositol 3-phosphate, 1D-myo-inositol 1,3,4-trisphosphate, SAICAR, N(1)-(5-phospho-D-ribosyl)glycinamide, 5-formamido-1-(5-phospho-D-ribosyl)imidazole-4-carboxamide, 1D-myo-inositol 4-phosphate reacts with phosphoric acid.
phosphatidic acid reacts with ADP, CTP.
L-citrulline reacts with nitric oxide [PMID 7515853, 11125020]; L-aspartic acid, phosphoric acid.
ubiquinones reacts with S-adenosyl-L-homocysteine, ubiquinone-8.
sphingosine reacts with fatty acid.
Each of L-valine, ferrocytochrome c, L-phenylalanine, nucleoside 5'-triphoshate, (S)-malic acid reacts with pyruvic acid.
CDP-choline reacts with 1,2-diacyl-sn-glycerol [PMID 10191259, 10893425, 12216837, 12221122]; diphosphoric acid.
L-arginine reacts with fumaric acid, gamma-aminobutyric acid.
dGTP reacts with cytidine, uridine; ADP [PMID 7050910, 9099850].
1,4-benzoquinone reacts with (S)-dihydroorotic acid, L-proline.
carbon dioxide reacts with 2-oxoglutaric acid, 3-dehydrosphinganine, 5'-deoxyadenosine, D-ribulose 5-phosphate, L-methionine, [Dihydrolipoyllysine-residue (2-methylpropanoyl)transferase] S-(2-methylbutanoyl)dihydrolipoyllysine, [Dihydrolipoyllysine-residue (2-methylpropanoyl)transferase] S-(2-methylpropanoyl)dihydrolipoyllysine, [Dihydrolipoyllysine-residue (2-methylpropanoyl)transferase] S-(3-methylbutanoyl)dihydrolipoyllysine, [Dihydrolipoyllysine-residue succinyltransferase] S-succinyldihydrolipoyllysine, agmatine, beta-alanine, gamma-aminobutyric acid, hypotaurine, isopentenyl diphosphate, phosphoenolpyruvic acid, putrescine, pyruvic acid, reduced ferredoxin, tryptamine; 5-aminolevulinic acid [PMID 7592562].
3-methyl-2-oxobutanoic acid reacts with Enzyme N6-(lipoyl)lysine, L-alanine, thiamine(1+) diphosphate.
CMP-N-acetyl-beta-neuraminic acid reacts with 7-methylguanosine 5'-phosphate(1+), alpha-N-acetylneuraminosyl-(2->3)-[beta-D-galactosyl-(1->3)-N-acetyl-beta-D-galactosaminyl-(1->4)]-beta-D-galactosyl-(1->4)-beta-D-glucosyl-(1<->1')-N-acylsphingosine, alpha-N-acetylneuraminyl-(2->3)-beta-D-galactosyl-(1->3)-N-acetyl-alpha-D-galactosaminyl group, alpha-Neu5Ac-(2->3)-beta-D-Gal-(1->3)-beta-D-GalNAc-(1->4)-[alpha-Neu5Ac-(2->8)-alpha-Neu5Ac-(2->3)]-beta-D-Gal-(1->4)-beta-D-Glc-(1<->1')-Cer, alpha-Neu5NAc-(2->8)-alpha-Neu5NAc-(2->3)-beta-D-Gal-(1->4)-beta-D-Glc-(1<->1')-Cer, alpha-NeuNAc-(2->3)-beta-D-Gal-(1->3)-beta-D-GalNAc-(1->4)-[alpha-NeuNAc-(2->3)]-beta-D-Gal-(1->4)-beta-D-Glc-(1<->1')-Cer, beta-D-Gal-(1->3)-beta-D-GalNAc-(1->4)-[alpha-Neu5Ac-(2->8)-alpha-Neu5Ac-(2->3)]-beta-D-Gal-(1->4)-beta-D-Glc-(1<->1')-Cer, beta-D-Gal-(1->3)-beta-D-GalNAc-(1->4)-beta-D-Gal-(1->4)-beta-D-Glc-(1<->1')-Cer, beta-D-Gal-(1->3)-beta-D-GlcNAc-(1->3)-beta-D-Gal-(1->4)-beta-D-Glc-(1<->1')-Cer, beta-D-Galp-(1->3)-beta-D-GalpNAc-(1->3)-alpha-D-Galp-(1->4)-beta-D-Galp-(1->4)-beta-D-Glcp-(1<->1')-Cer, beta-D-galactosyl-(1->4)-N-acetyl-beta-D-glucosaminyl-(1->3)-beta-D-galactosyl-(1->4)-beta-D-glucosylceramide, beta-D-galactosyl-(1->4)-beta-D-glucosyl-(1<->1)-N-acylsphingosine, diphosphoric acid.
Each of pregnenolone, L-selenocysteine, progesterone, 17alpha-hydroxyprogesterone reacts with hydrogen donor.
isopentenyl diphosphate reacts with 2-trans,6-trans-farnesyl diphosphate, ADP, phosphoric acid.
spermidine reacts with 5'-S-methyl-5'-thioadenosine.
L-methionine reacts with 2-oxoglutaric acid, 5'-deoxyadenosine, S-adenosyl-L-homocysteine, tetrahydropteroyltri-L-glutamic acid.
S-adenosyl-L-homocysteine reacts with 1-methylnicotinamide, 2-Polyprenyl-3-methyl-6-methoxy-1,4-benzoquinone, 2-hexaprenyl-6-methoxy-3-methyl-1,4-benzoquinone, 3-Polyprenyl-4-hydroxy-5-methoxybenzoate, 3-hexaprenyl-4-hydroxy-5-methoxybenzoic acid, melatonin, ubiquinone-8, vanillylmandelic acid; creatine [PMID 2001229].
uridine 5'-monophosphate reacts with N-acetyl-D-glucosaminyldiphosphodolichol.
uridine reacts with dUTP [PMID 64250, 9923963, 11306702, 11494055]; dTTP, phosphoric acid.
2-acyl-sn-glycero-3-phosphocholine(1+) reacts with alpha-linolenic acid.
CDP-ethanolamine reacts with 1,2-diacyl-sn-glycerol, 1-O-(alk-1-enyl)-2-O-acylglycerol, 1-alkyl-2-acyl-sn-glycerol.
ADP reacts with 1-acyl-sn-glycerol 3-phosphate, 1-phosphatidyl-1D-myo-inositol 3-phosphate, 1-phosphatidyl-1D-myo-inositol 4-phosphate, 2'-deoxyadenosine 5'-monophosphate, 5-formamido-1-(5-phospho-D-ribosyl)imidazole-4-carboxamide, GDP, L-gamma-glutamyl phosphate, L-gamma-glutamyl-L-cysteine, N(1)-(5-phospho-D-ribosyl)glycinamide, N-phosphocreatine, O-phosphoethanolamine, SAICAR, alpha-D-glucose, alpha-D-glucose 6-phosphate, dTDP, dTTP, glutathione, myo-inositol hexakisphosphate, phosphoenolpyruvic acid, sphingosine 1-phosphate, sulfuric acid, thiamine(1+) diphosphate; 1-phosphatidyl-1D-myo-inositol 4,5-bisphosphate [PMID 7961848, 9043658, 9211928, 10358929, 11493657].
3-hexaprenyl-4-hydroxy-5-methoxybenzoic acid reacts with 3-Polyprenyl-4-hydroxy-5-methoxybenzoate.
formaldehyde reacts with 1,7-dimethylxanthine, 1-methyl-7H-xanthine, Reduced cytochrome cL.
nucleoside 5'-diphosphate reacts with phosphoenolpyruvic acid.
glyoxylic acid reacts with L-alanine, L-serine, ferrocytochrome c.
Each of beta-alanine, L-tyrosine, oxidized ferredoxin reacts with 2-oxoglutaric acid, pyruvic acid.
ADP-D-ribose reacts with nicotinamide.
11-deoxycorticosterone reacts with reduced ferredoxin.
L-alanine reacts with 3-hydroxypyruvic acid, keto-phenylpyruvic acid, oxaloacetic acid.
GDP-L-fucose reacts with alpha-D-GalNAc-(1->3)-[alpha-L-Fuc-(1->2)]-beta-D-Gal-(1->3)-beta-D-GlcNAc-(1->3)-beta-D-Gal-(1->4)-beta-D-Glc-(1->1')-Cer, alpha-D-Galp-(1->3)-[alpha-L-Fucp-(1->2)]-beta-D-Galp-(1->3)-beta-D-GlcpNAc-(1->3)-beta-D-Galp-(1->4)-beta-D-Glcp-(1->1')-Cer, alpha-L-Fuc-(1->2)-beta-D-Gal-(1->3)-beta-D-GlcNAc-(1->3)-beta-D-Gal-(1->4)-beta-D-Glc-(1->1')-Cer, alpha-L-Fuc-(1->2)-beta-D-Gal-(1->4)-beta-D-GlcNAc-(1->3)-beta-D-Gal-(1->4)-beta-D-Glc-(1->1')-Cer, alpha-Neup5NAc-(2->3)-beta-D-Galp-(1->4)-beta-D-GlcpNAc-(1->3)-beta-D-Galp-(1->4)-beta-D-Glcp-(1<->1')-Cer, beta-D-Gal-(1->3)-beta-D-GlcNAc-(1->3)-beta-D-Gal-(1->4)-beta-D-Glc-(1<->1')-Cer.
Each of (S)-dihydroorotic acid, hydroquinone reacts with fumaric acid.
L-aspartic acid reacts with 5-amino-1-(5-phospho-D-ribosyl)imidazole-4-carboxylic acid, L-glutamine, pyruvic acid.
acetyl-[acyl-carrier protein] reacts with carboxyacetyl-[acyl-carrier protein].
5-O-phosphono-alpha-D-ribofuranosyl diphosphate reacts with hypoxanthine.
L-serine reacts with L-homocysteine [PMID 681363, 9790750]; phosphoric acid, pyruvic acid.
UDP-alpha-D-glucuronic acid reacts with Gal-Gal-Xyl-Ser (linker glycan), alpha-N-Acetyl-D-glucosaminyl-(1->4)-beta-D-glucuronosyl-(1->3)-beta-D-galactosyl-(1->3)-beta-D-galactosyl-(1->4)-beta-D-xylosylproteoglycan.
CDP reacts with FMN.
myo-inositol reacts with CDP-diacylglycerol, phosphoric acid.
carboxyacetyl-[acyl-carrier protein] reacts with Butyryl-[acp], Hexanoyl-[acp], decanoyl-[acyl-carrier protein], myristoyl-[acyl-carrier protein], octanoyl-[acyl-carrier protein] [PMID 4452359, 6137188, 7567999, 7834997, 8962082, 11750882].
cytidine 5'-monophosphate reacts with 1,4-bis(2-ethylhexyl) sulfosuccinate, N-acetylneuraminyl-(2->8)-N-acetylneuraminyl-(2->8)-N-acetylneuraminyl-(2->3)-beta-D-galactosyl-(1->4)-beta-D-glucosyl-(1<->1')-N-acylsphingosine, alpha-Neu5Ac-(2->3)-beta-D-Gal-(1->3)-beta-D-GalNAc-(1->4)-[alpha-Neu5Ac-(2->8)-alpha-Neu5Ac-(2->3)]-beta-D-Gal-(1->4)-beta-D-Glc-(1<->1')-Cer, alpha-Neu5Ac-(2->8)-alpha-Neu5Ac-(2->3)-beta-Gal-(1->3)-beta-GalNAc-(1->4)-[alpha-Neu5Ac-(2->3)]-beta-Gal-(1->4)-beta-Glc-(1<->1')-Cer, alpha-Neu5Ac-(2->8)-alpha-Neu5Ac-(2->3)-beta-Gal-(1->3)-beta-GalNAc-(1->4)-beta-Gal-(1->4)-beta-Glc-(1<->1')-Cer, alpha-Neu5Ac-(2->8)-alpha-Neu5Ac-(2->3)-beta-Gal-D-(1->3)-beta-D-GalNAc-(1->4)-[alpha-Neu5Ac-(2->8)-alpha-Neu5Ac-(2->3)]-beta-D-Gal-(1->4)-beta-D-Glc-(1<->1')-Cer, alpha-Neu5NAc-(2->8)-alpha-Neu5NAc-(2->3)-beta-D-Gal-(1->4)-beta-D-Glc-(1<->1')-Cer, alpha-NeuNAc-(2->3)-beta-D-Gal-(1->3)-beta-D-GalNAc-(1->4)-[alpha-NeuNAc-(2->3)]-beta-D-Gal-(1->4)-beta-D-Glc-(1<->1')-Cer.
hydrogen donor reacts with 3alpha,7alpha,12alpha-trihydroxy-5beta-cholest-24-en-26-oyl-CoA, 3alpha,7alpha-dihydroxy-5beta-cholest-24-enoyl-CoA, N-acylsphinganine, fumaric acid.
reduced ferredoxin reacts with (6R)-5,10-methylenetetrahydrofolic acid, 11-deoxycortisol.
phosphatidylglycerol reacts with CDP-diacylglycerol.
hydrogencarbonate reacts with L-glutamine, pyruvic acid.
L-cysteine reacts with 2-oxoglutaric acid, CTP.
cytidine reacts with dUTP [PMID 9923963, 11306702]; dTTP.
L-homocysteine reacts with 5-methyltetrahydropteroyltri-L-glutamic acid.
UDP reacts with 1,10-phenanthroline, 7-N,N-Dimethylamino-1,2,3,4,5-pentathiocyclooctane, 7-methylguanosine 5'-phosphate(1+), D-glucosyl-N-acylsphingosine, N(4)-\{beta-D-GlcNAc-(1->2)-alpha-D-Man-(1->3)-[alpha-D-Man-(1->3)-[alpha-D-Man-(1->6)]-alpha-D-Man-(1->6)]-beta-D-Man-(1->4)-beta-D-GlcNAc-(1->4)-beta-D-GlcNAc\}-Asn residue, alpha-D-GlcNAc-(1->4)-beta-D-GlcA-(1->4)-alpha-D-GlcNAc-(1->4)-beta-D-GlcA-(1->3)-beta-D-Gal-(1->3)-beta-D-Gal-(1->4)-beta-D-Xyl-(1->3)-L-Ser, alpha-D-galactosyl-(1->4)-beta-D-galactosyl-(1->4)-beta-D-glucosylceramide, alpha-N-acetylneuraminosyl-(2->3)-[beta-D-galactosyl-(1->3)-N-acetyl-beta-D-galactosaminyl-(1->4)]-beta-D-galactosyl-(1->4)-beta-D-glucosyl-(1<->1')-N-acylsphingosine, beta-D-Gal-(1->3)-beta-D-GalNAc-(1->4)-[alpha-Neu5Ac-(2->8)-alpha-Neu5Ac-(2->3)]-beta-D-Gal-(1->4)-beta-D-Glc-(1<->1')-Cer, beta-D-Gal-(1->3)-beta-D-GalNAc-(1->4)-beta-D-Gal-(1->4)-beta-D-Glc-(1<->1')-Cer, beta-D-GalNAc-(1->4)-[alpha-Neu5Ac-(2->3)]-beta-D-Gal-(1->4)-beta-D-Glc-(1<->1')-Cer, beta-D-GalNAc-(1->4)-[alpha-Neu5Ac-(2->8)-alpha-Neu5Ac-(2->3)]-beta-D-Gal-(1->4)-beta-D-Glc-(1<->1')-Cer, beta-D-Galp-(1->3)-beta-D-GalpNAc-(1->3)-alpha-D-Galp-(1->4)-beta-D-Galp-(1->4)-beta-D-Glcp-(1<->1')-Cer, beta-D-galactosyl-(1->4)-beta-D-glucosyl-(1<->1)-N-acylsphingosine, beta-Gal-(1->3)-beta-GalNAc-(1->4)-[alpha-Neu5Ac-(2->8)-alpha-Neu5Ac-(2->8)-alpha-Neu5Ac-(2->3)]-beta-Gal-(1->4)-beta-Glc-(1<->1')-Cer, beta-GalNAc-(1->4)-[alpha-Neu5Ac-(2->8)-alpha-Neu5Ac-(2->8)-alpha-Neu5Ac-(2->3)]-beta-Gal-(1->4)-beta-Glc-(1->1')-Cer.
glycerol reacts with cardiolipin, fatty acid, phosphoric acid.
Each of 4,4-dimethyl-5alpha-cholesta-8,14,24-trien-3beta-ol, AICA ribonucleotide, 4alpha-methyl-5alpha-ergosta-8,14,24(28)-trien-3beta-ol reacts with formic acid.
1,2-diacyl-sn-glycerol reacts with fatty acid, phosphoric acid.
trypanothione reacts with ROOH.
alpha-D-glucose reacts with amylose, beta-D-fructofuranose, phosphoric acid.
acyl-CoA reacts with 1-alkyl-sn-glycero-3-phosphocholine.
adenosine 3',5'-bismonophosphate reacts with galactosylceramide sulfate.
fumaric acid reacts with AICA ribonucleotide.
diglyceride reacts with 6-O-\{2-O-[(2-aminoethyl)phosphoryl]-alpha-D-mannosyl-(1->4)-alpha-D-glucosaminyl\}-O-acyl-1-phosphatidyl-1D-myo-inositol, 6-[6-(2-aminoethylphosphoryl)-alpha-mannosyl-(1->6)-2-(2-aminoethylphosphoryl)-alpha-mannosyl-(1->6)-alpha-2-(2-aminoethylphosphoryl)mannosyl-(1->4)-alpha-glucosaminyl]-O-acyl-1-phosphatidyl-1D-myo-inositol, CMP-2-aminoethylphosphonate.
L-glutamine reacts with 2-oxoglutaric acid, N(2)-formyl-N(1)-(5-phospho-D-ribosyl)glycinamide, deamido-NAD(+).
thioredoxin disulfide reacts with dGDP.
dopamine reacts with L-ascorbic acid.
holo-[acyl-carrier protein] reacts with Protein N6-(lipoyl)lysine.
phosphoric acid reacts with 1-alkyl-2-acyl-sn-glycerol, 1D-myo-inositol 3,4-bisphosphate, D-glyceraldehyde 3-phosphate, oxaloacetic acid, phosphoenolpyruvic acid, thiamine(1+) diphosphate, thiamine(1+) monophosphate.
3-demethylubiquinone-8 reacts with 2-Polyprenyl-3-methyl-5-hydroxy-6-methoxy-1,4-benzoquinone.
2-hexaprenyl-6-methoxy-1,4-benzoquinone reacts with 2-Polyprenyl-6-methoxy-1,4-benzoquinone.
Apo-[carboxylase] reacts with biotinyl-5'-AMP.
2-hexaprenyl-6-methoxy-3-methyl-1,4-benzoquinone reacts with 2-Polyprenyl-3-methyl-6-methoxy-1,4-benzoquinone.
diphosphoric acid reacts with (25R)-3alpha,7alpha,12alpha-trihydroxy-5beta-cholestan-26-oyl-CoA, (25R)-3alpha,7alpha-Dihydroxy-5beta-cholestanoyl-CoA, 2-trans,6-trans,10-trans-geranylgeranyl diphosphate, CMP-2-aminoethylphosphonate, biotinyl-5'-AMP.
oxaloacetic acid reacts with (S)-lactic acid.
1-alkyl-sn-glycero-3-phosphocholine reacts with monocarboxylic acid anion.
Each of 2-oxoglutaric acid, 2-methyl-1-hydroxypropylthiamine diphosphate reacts with Enzyme N6-(lipoyl)lysine.
C26-CoA reacts with phytosphingosine.
pyruvic acid reacts with thiamine(1+) diphosphate.
fatty acid reacts with 1-monoglyceride, phytosphingosine.
4-methyl-2-oxopentanoic acid reacts with Enzyme N6-(lipoyl)lysine, thiamine(1+) diphosphate.
Holo-Lys2 reacts with L-2-Aminoadipate adenylate.
precursor Z hydrate reacts with Sulfur donor.
Enzyme N6-(lipoyl)lysine reacts with 2-Methyl-1-hydroxybutyl-ThPP, 3-Methyl-1-hydroxybutyl-ThPP.